# heptaprenyl diphosphate synthase
EC 2.5.1.30
Class: Transferases > Transferring alkyl or aryl groups, other than methyl groups > Transferring alkyl or aryl groups, other than methyl groups (only sub-subclass identified to date)
Systematic name: (2E,6E)-farnesyl-diphosphate:isopentenyl-diphosphate farnesyltranstransferase (adding 4 isopentenyl units)
Also called: all-trans-heptaprenyl-diphosphate synthase; heptaprenyl pyrophosphate synthase; heptaprenyl pyrophosphate synthetase; HepPP synthase; HepPS; heptaprenylpyrophosphate synthetase

[Reaction]
* (2E,6E)-farnesyl diphosphate + 4 isopentenyl diphosphate = 4 diphosphate + all-trans-heptaprenyl diphosphate

[Reactions in KEGG]
* trans,trans-Farnesyl diphosphate + 4 Isopentenyl diphosphate <=> all-trans-Heptaprenyl diphosphate + 4 Diphosphate (R09247)

[Substrates]
* (2E,6E)-farnesyl diphosphate; isopentenyl diphosphate

[Products]
* diphosphate; all-trans-heptaprenyl diphosphate

[Pathways]
* Terpenoid backbone biosynthesis (map00900)
* Biosynthesis of secondary metabolites (map01110)

[Comment]
* This enzyme catalyses the condensation reactions resulting in the formation of all-trans-heptaprenyl diphosphate, the isoprenoid side chain of ubiquinone-7 and menaquinone-7. The enzyme adds four isopentenyl diphosphate molecules sequentially to farnesyl diphosphate with trans stereochemistry.

[Orthologs]
* heptaprenyl diphosphate synthase component 2 (hepT, K24873)
* heptaprenyl diphosphate synthase component 1 (hepS, K00805)

[History]
* EC 2.5.1.30 created 1984, modified 2010

[References]
* Takahashi I et al. Heptaprenyl pyrophosphate synthetase from Bacillus subtilis. J Biol Chem 255:4539-43 (1980) PMID:6768722
* Zhang YW et al. Two subunits of heptaprenyl diphosphate synthase of Bacillus subtilis form a catalytically active complex. Biochemistry 37:13411-20 (1998) PMID:9748348
* Zhang YW et al. Site-directed mutagenesis of the conserved residues in component I of Bacillus subtilis heptaprenyl diphosphate synthase. Biochemistry 38:14638-43 (1999) PMID:10545188
* Suzuki T et al. Direct observation of substrate-enzyme complexation by surface forces measurement. J Am Chem Soc 128:15209-14 (2006) PMID:17117872
